Pathway figure: Genomics and Epigenomics of Gestational Diabetes Mellitus: Understanding the Molecular Pathways of the Disease Pathogenesis
Paper: Genomics and Epigenomics of Gestational Diabetes Mellitus: Understanding the Molecular Pathways of the Disease Pathogenesis. Nadia Abu Samra, et al. Int J Mol Sci. 2022 Apr;23(7):3514. PMC8998752, F4
Possible Homo sapiens genes, matched automatically to the figure's text: IRS1, PIK3CA, PIK3CB, PIK3CD, PIK3CG, PIK3R3, PIK3R4, PIK3R5, PIK3R6, PIK3R1, PIK3R2, PDK1, PDPK1, AKT1, AKT2, AKT3, TBC1D4, SLC2A4

Caption: PI3K/Akt signaling pathway. Insulin binds to the insulin receptor, causing autophosphorylation of its tyrosine residues. This causes phosphorylation of insulin receptor substrate-1 (IRS-1) on its tyrosine residues, which leads to the phosphorylation of the phosphatidylinositol 3-kinase (PI3K) signaling transduction cascade. PI3K catalyzes the phosphorylation of phosphatidylinositol 4,5-bisphosphate (PIP2) to phosphatidylinositol (3,4,5)-triphosphate (PIP3). PIP3 activates 3-phosphoinositide-dependent protein kinase-1 (PDK-1) as a result, which in turn, phosphorylates the downstream protein “AKT”, which phosphorylates its substrate AS160. AS160 regulates glucose translocator 4 (GLUT4) and aids in its translocation to the plasma membrane, where it allows glucose to flow.
